MNXR162792: Alternative Route for Formation of Succinylacetone, from Fumarylacetoacetate

Reaction: NADH (MNXM10) + 4-fumarylacetoacetate (MNXM1372023) + 3 H(+) (MNXM1) = 3,5-dioxooctanedioic acid (MNXM482097) + NAD(+) (MNXM8)
Mass and charge balanced.

The same reaction in each source database:
- BiGG SUCACETATc (Alternative Route for Formation of Succinylacetone, from Fumarylacetoacetate): Nicotinamide adenine dinucleotide + Succinyl-Acetoacetate = H+ + Nicotinamide adenine dinucleotide - reduced + 4 Fumarylacetoacetate C8H6O6
- VMH SUCACETATc: h + Nicotinamide adenine dinucleotide - reduced + 4-fumarylacetoacetate(2-) => Nicotinamide adenine dinucleotide + Succinyl-Acetoacetate
